MNXR105755: Y+LAT2 Utilized transport

Reaction: L-proline (MNXM114) [side 1] + L-valine (MNXM199) [side 2] + Na(+) (MNXM27) [side 1] = L-proline (MNXM114) [side 2] + L-valine (MNXM199) [side 1] + Na(+) (MNXM27) [side 2]
Mass and charge balanced. Transport between compartments.
Compounds:
- L-proline (MNXM114; chebi:60039), C5H9NO2, charge 0, SMILES O=C([O-])[C@@H]1CCC[NH2+]1
- L-valine (MNXM199; chebi:57762), C5H11NO2, charge 0, SMILES CC(C)[C@H]([NH3+])C(=O)[O-]
- Na(+) (MNXM27; chebi:29101), Na, charge 1, SMILES [Na+]

The same reaction in each source database:
- BiGG r1833 (Y+LAT2 Utilized transport): Sodium [cytosol] + L-Proline [cytosol] + L-Valine [extracellular] = L-Valine [cytosol] + Sodium [extracellular] + L-Proline [extracellular]
- VMH r1833: Sodium [extracellular] + L-proline [extracellular] + L-valine [cytosol] => Sodium [cytosol] + L-proline [cytosol] + L-valine [extracellular]
